Relations of Homo sapiens BEST4 in Comparative Toxicogenomics Database, through Pathway Commons
Gene-to-gene relations here were derived automatically, often by joining two papers through a shared chemical. They need not mean that one gene acts on the other.

BEST4 has its expression controlled by NOG [PMID 27188386].
BEST4 is affected by 4,4'-sulfonyldiphenol [PMID 31601247]; N(alpha)-methyl-L-tryptophan [PMID 31054353]; N-Nitrosopyrrolidine [PMID 32234424]; Resveratrol [PMID 23557933]; amosite asbestos [PMID 29626692]; aristolochic acid A [PMID 33212167]; benzo[a]pyrene [PMID 27901495]; bisphenol A [PMID 31601247]; crocidolite asbestos [PMID 29626692]; cyclosporin A [PMID 25562108]; dioxygen [PMID 26516004]; dorsomorphin [PMID 27188386]; entinostat [PMID 26272509, 27188386]; mercury dibromide [PMID 26272509, 27188386]; methylmercury chloride [PMID 28001369]; p-chloromercuribenzoic acid [PMID 27188386]; panobinostat [PMID 26272509, 27188386]; phenylmercury acetate [PMID 26272509, 27188386]; rotenone [PMID 29955902]; trichostatin A [PMID 24935251]; urethane [PMID 28818685]; valproic acid [PMID 23179753, 24383497, 24935251, 25979313, 26272509, 27188386 and 1 more].